Ortholog: 3beta-hydroxy-Delta5-steroid dehydrogenase / steroid Delta-isomerase
KEGG ortholog K00070
Symbol: HSD3B
EC: 1.1.1.145, 5.3.3.1

## Reactions catalysed
- Dehydroepiandrosterone + NAD+ <=> Androstenedione + NADH + H+ (R01837)
- Pregnenolone + NAD+ <=> Progesterone + NADH + H+ (R02216)
- Testosterone + H+ + NADH <=> Androstenediol + NAD+ (R02499)
- Cortisol + H+ + NADH <=> 11beta,17alpha,21-Trihydroxypregnenolone + NAD+ (R02840)
- 17alpha-Hydroxypregnenolone + NAD+ <=> 17alpha-Hydroxyprogesterone + NADH + H+ (R03327)
- 21-Hydroxypregnenolone + NAD+ <=> 11-Deoxycorticosterone + NADH + H+ (R04163)
- 16alpha-Hydroxyandrost-4-ene-3,17-dione + H+ + NADH <=> 16alpha-Hydroxydehydroepiandrosterone + NAD+ (R04678)
- 11-Deoxycortisol + H+ + NADH <=> 17alpha,21-Dihydroxypregnenolone + NAD+ (R04849)

## Pathways
- Steroid hormone biosynthesis (map00140)
- Metabolic pathways (map01100)
- map04900 (map04900)
- Ovarian steroidogenesis (map04913)
- Aldosterone synthesis and secretion (map04925)
- Cortisol synthesis and secretion (map04927)
- Cushing syndrome (map04934)

## Modules
- Steroid hormone biosynthesis, cholesterol => pregnenolone => progesterone (M00107)
- C19/C18-Steroid hormone biosynthesis, pregnenolone => androstenedione => estrone (M00110)
- C19-Steroid hormone biosynthesis, pregnenolone => testosterone => dihydrotestosterone (M00976)
- C19-Steroid hormone biosynthesis (androgen backdoor pathway), pregnenolone => androsterone => dihydrotestosterone (M00977)

## Diseases
- Congenital adrenal hyperplasia (H00216)

## Functional classification
- Enzymes > 1. Oxidoreductases > 1.1  Acting on the CH-OH group of donors > 1.1.1  With NAD+ or NADP+ as acceptor > 1.1.1.145  3beta-hydroxy-Delta5-steroid dehydrogenase
- Enzymes > 5. Isomerases > 5.3  Intramolecular oxidoreductases > 5.3.3  Transposing C=C bonds > 5.3.3.1  steroid Delta-isomerase

## Genes in model organisms
- Homo sapiens (human): HSD3B1, HSD3B2
- Mus musculus (house mouse): Hsd3b8, Hsd3b9, Hsd3b1, Hsd3b2, Hsd3b3, Hsd3b4, Hsd3b5, Hsd3b6
- Drosophila melanogaster (fruit fly): CG7724
- Rattus norvegicus (rat): Hsd3b5, Hsd3b2, Hsd3b1, Hsd3b3
- Danio rerio (zebrafish): hsd3b2, hsd3b1

## Cross-references
- GO: 0003854 0004769

## References
- Lachance Y et al. Characterization of human 3 beta-hydroxysteroid dehydrogenase/delta 5-delta 4-isomerase gene and its expression in mammalian cells. J Biol Chem 265:20469-75 (1990) PMID:2243100
